2-hydroxy-7-methoxy-5-methyl-1-naphthoate (cpd35039) in ModelSEED biochemistry

formula C13H11O4, charge -1, mass 231.227; SMILES COc1cc(C)c2ccc(O)c(C(=O)[O-])c2c1; InChIKey LYGUXQMPYLCEGL-UHFFFAOYSA-M

Synonyms: 2-hydroxy-7-methoxy-5-methyl-1-naphthoic acid

MetaCyc CPD-16519; ChEBI 78282

Formed in:
- S-Adenosyl-L-methionine + 2,7-dihydroxy-5-methyl-1-naphthoate <=> S-Adenosyl-homocysteine + H+ + 2-hydroxy-7-methoxy-5-methyl-1-naphthoate (rxn44651, EC 2.1.1.303)
Consumed in:
- ATP + CoA + 2-hydroxy-7-methoxy-5-methyl-1-naphthoate <=> PPi + AMP + 2-hydroxy-7-methoxy-5-methyl-1-naphthoyl-CoA (rxn46977, EC 6.2.1.43)